Possible Homo sapiens genes, matched automatically to the figure's text: PC, PEPE, PEPC

Caption: Two scenarios are provided, one for long chain fatty acids (LCFA (SFA, MUFA, PUFA), left) and one for highly unsaturated fatty acids (HUFA, right). The LCFA saturated (SFA), monounsaturated fatty acids (MUFA), and the polyunsaturated fatty acids (PUFA) are transported across the plasma membrane (PM) by a FATP2-dependent process and are activated by a specific long chain acyl CoA synthetase (Acsl (?)) to generate specific pools of acyl-CoA, which then enter the phospholipid biosynthetic pathway through PA. In this scenario, the exogenous fatty acids that are trafficked into PA end up in the different classes of phospholipid with little selectivity. In the scenario on the right, the HUFAs (e.g., C20:4 and C22:6) enter the cell and are activated by FATP2; it is unknown whether this occurs at the PM or the endoplasmic reticulum (ER). For FATP2 mediated activation to take place at the ER, these fatty acids must traverse the PM through a mechanism that has not been fully defined (?).
Paper: Overexpression of Human Fatty Acid Transport Protein 2/Very Long Chain Acyl-CoA Synthetase 1 (FATP2/Acsvl1) Reveals Distinct Patterns of Trafficking of Exogenous Fatty Acids. Elaina M. Melton, et al. Biochem Biophys Res Commun. ;440(4):743-748. PMC4665974, F4
Pathway figure: Overexpression of Human Fatty Acid Transport Protein 2/Very Long Chain Acyl-CoA Synthetase 1 (FATP2/Acsvl1) Reveals Distinct Patterns of Trafficking of Exogenous Fatty Acids
